A compound

## Properties
Formula: C32H22O10
Exact mass: 566.1213
Mol weight: 566.51

## Classification
Lipids > PK  Polyketides > PK12 Flavonoids > PK1204 Biflavonoids and polyflavonoids
Phytochemical compounds > Flavonoids > Complex flavonoids > Biflavonoids and polyflavonoids

The compound described above: Ginkgetin
KEGG compound C10048
Also called: Amentoflavone 7,4'-dimethyl ether

## Cross-references
CAS: 481-46-9
PubChem: 12234
ChEBI: 5353
LIPIDMAPS: LMPK12040003
KNApSAcK: C00001044
J-GLOBAL: J92.485G
